Reaction: Dihydroneopterin (MNXM1371239) = 6-hydroxymethyl-7,8-dihydropterin (MNXM728662) + glycolaldehyde (MNXM734590)
Mass and charge balanced.
Compounds:
- Dihydroneopterin (MNXM1371239; seedM:cpd02961), C9H13N5O4, charge 0, SMILES NC1=NC(=O)C2=C(NCC(C(=O)[C@H](O)CO)N2)N1
- 6-hydroxymethyl-7,8-dihydropterin (MNXM728662; chebi:44841), C7H9N5O2, charge 0, SMILES NC1=NC2=C(N=C(CO)CN2)C(=O)N1
- glycolaldehyde (MNXM734590; chebi:17071), C2H4O2, charge 0, SMILES O=CCO

The same reaction in each source database:
- ModelSEED: Dihydroneopterin = Glycolaldehyde + 6-hydroxymethyl dihydropterin

Names: 2-amino-4-hydroxy-6-(D-erythro-1,2,3-trihydroxypropyl)-7,8-dihydropteridine glycolaldehyde-lyase; 2-Amino-4-hydroxy-6-(D-erythro-1,2,3-trihydroxypropyl)-7,8-; 2-amino-4-hydroxy-6-(D-erythro-1,2,3-trihydroxypropyl)-7,8-dihydropteridine glycolaldehyde-lyase (2-amino-4-hydroxy-6-hydroxymethyl-7,8-dihydropteridine-forming); R03504; dihydroneopterin aldolase; dihydroneopterinaldolase; dihydropteridine glycolaldehyde-lyase; DHNPAm
EC numbers: 4.1.2.25 (dihydroneopterin aldolase)
Source identifiers: ModelSEED rxn02504, ModelSEED rxn30368
MetaNetX MNXR198117
